Kinetic measurements of one enzymatic reaction
Mus musculus: alcohol dehydrogenase (NADP+) (EC 1.1.1.2), Akr1a1 (Q9JII6). Source: Resolution and partial characterization of two aldehyde reductases of mammalian liver (PMID 15991).
  forward direction; tissue liver; pH 5.4, 25 °C; concentration(NADPH) 7.5e-05 M, Vmax 0.00045 katal l^-1, Km(Octadecanal) 0.000111 M

Reaction: H+ + NADPH + Octadecanal <-> NADP+ + Stearyl alcohol (SABIO-RK)